# Coniferin
KEGG compound C00761

## Properties
* Formula: C16H22O8
* Exact mass: 342.1315
* Mol weight: 342.34

## Reactions
* UDP-glucose + Coniferyl alcohol <=> UDP + Coniferin (R02594, EC 2.4.1.111)
* Coniferin + H2O <=> Coniferyl alcohol + D-Glucose (R02595, EC 3.2.1.126)

## Pathways
* Phenylpropanoid biosynthesis (map00940)
* Biosynthesis of secondary metabolites (map01110)

## Classification
* Phytochemical compounds > Phenylpropanoids > Monolignols > Coniferyl alcohol derivatives

## Cross-references
* CAS: 531-29-3
* PubChem: 4023
* ChEBI: 16220
* KNApSAcK: C00002727
* J-GLOBAL: J6.979E
